Reaction: UTP + D-Fructose <-> UDP + D-Fructose 6-phosphate (SABIO-RK)
MetaNetX Reaction: MNXR151491

Acer pseudoplatanus: fructokinase (EC 2.7.1.4). Source: A novel sucrose synthase pathway for sucrose degradation in cultured sycamore cells (PMID 16664934).
  D-Fructose + UTP => D-Fructose 6-phosphate + UDP; tissue cell suspension culture; pH 7, 25 °C; concentration(D-Fructose) 0.002 M, Km(UTP) 0.0005 M, Vmax 2.783e-06 mol s^-1 g^-1, concentration(UTP) 0.0001 to 0.001 M